Left side:
- cadaverine [cadaverine(2+)] (inside): CHEBI:58384; formula C5H16N2, charge 2; SMILES [NH3+]CCCCC[NH3+]
- L-lysine [L-lysinium(1+)] (outside): CHEBI:32551; formula C6H15N2O2, charge 1; SMILES [NH3+]CCCC[C@H]([NH3+])C(=O)[O-]
Right side:
- cadaverine [cadaverine(2+)] (outside): CHEBI:58384; formula C5H16N2, charge 2; SMILES [NH3+]CCCCC[NH3+]
- L-lysine [L-lysinium(1+)] (inside): CHEBI:32551; formula C6H15N2O2, charge 1; SMILES [NH3+]CCCC[C@H]([NH3+])C(=O)[O-]
Reaction SMILES (left to right): [NH3+]CCCCC[NH3+].[NH3+]CCCC[C@H]([NH3+])C(=O)[O-]>>[NH3+]CCCCC[NH3+].[NH3+]CCCC[C@H]([NH3+])C(=O)[O-]
Status: approved, transport across a membrane, chemically balanced.

Enzymes curated in Swiss-Prot (3 proteins, 3 organisms):
- Escherichia coli (strain K12): cadB, Cadaverine/lysine antiporter (P0AAE8; physiological direction left-to-right; experimental; PMID:14982633, PMID:1556085)
- Escherichia coli O157:H7: cadB, Cadaverine/lysine antiporter (P0AAF0; physiological direction left-to-right; by similarity)
- Escherichia coli O6:H1 (strain CFT073 / ATCC 700928 / UPEC): cadB, Cadaverine/lysine antiporter (P0AAE9; physiological direction left-to-right; by similarity)

Literature: PMID:14982633

These participants make up RHEA:28895: cadaverine(in) + L-lysine(out) = cadaverine(out) + L-lysine(in)
Cross-references: EcoCyc TRANS-RXN-68; MetaCyc TRANS-RXN-68
